Ortholog: protein senescence-associated gene 21, mitochondrial
KEGG ortholog K29241
Symbol: SAG21, LEA5

## Genes in model organisms
  Arabidopsis thaliana (thale cress): SAG21
